Short‐term outcomes of a COVID‐adapted triage pathway for colorectal cancer detection
Short‐term outcomes of a COVID‐adapted triage pathway for colorectal cancer detection. Janice Miller, et al. Colorectal Dis. 2021 Mar 29 ;23(7):1639-1648. PMC8250907, F1

NHS Lothian COVID‐adapted colorectal cancer pathway. Patients were triaged by colorectal consultants with information provided from general practice (GP). They proceeded through the pathway in a step‐wise fashion being stratified by quantitative faecal immunochemical test (qFIT) results (CRC, colorectal cancer; CT, computed tomography scan; IDA, iron deficiency anaemia; OPD, outpatient department; USOC, urgent suspected of cancer)
